Equation: beta-D-galactosyl-(1->4)-L-rhamnose + phosphate = alpha-D-galactose 1-phosphate + L-rhamnopyranose
Participants:
- beta-D-galactosyl-(1->4)-L-rhamnose [β-D-galactosyl-(1→4)-L-rhamnose]: CHEBI:55332; formula C12H22O10, charge 0; SMILES C[C@@H]1OC(O)[C@H](O)[C@H](O)[C@H]1O[C@@H]1O[C@H](CO)[C@H](O)[C@H](O)[C@H]1O
- phosphate [hydrogenphosphate]: CHEBI:43474; formula HO4P, charge -2; SMILES O=P([O-])([O-])O
- alpha-D-galactose 1-phosphate [α-D-galactose 1-phosphate(2−)]: CHEBI:58336; formula C6H11O9P, charge -2; SMILES O=P([O-])([O-])O[C@H]1O[C@H](CO)[C@H](O)[C@H](O)[C@H]1O
- L-rhamnopyranose: CHEBI:62346; formula C6H12O5, charge 0; SMILES C[C@@H]1OC(O)[C@H](O)[C@H](O)[C@H]1O
Reaction SMILES (left to right): C[C@@H]1OC(O)[C@H](O)[C@H](O)[C@H]1O[C@@H]1O[C@H](CO)[C@H](O)[C@H](O)[C@H]1O.O=P([O-])([O-])O>>O=P([O-])([O-])O[C@H]1O[C@H](CO)[C@H](O)[C@H](O)[C@H]1O.C[C@@H]1OC(O)[C@H](O)[C@H](O)[C@H]1O
Status: approved, chemically balanced.

Enzymes curated in Swiss-Prot (1 proteins, 1 organisms):
- Lachnoclostridium phytofermentans (strain ATCC 700394 / DSM 18823 / ISDg) (Clostridium phytofermentans): Cphy_1920 (A9KHK4; experimental; PMID:19491100)

Literature: PMID:19491100

Enzyme classification: EC 2.4.1.247, beta-D-galactosyl-(1->4)-L-rhamnose phosphorylase
Cross-references: KEGG R09632; MetaCyc RXN-10755
Rhea entry RHEA:26474.
